# SYCP3
Type: protein
Organism: Homo sapiens
Identifier: Q8IZU3
Protein name: Synaptonemal complex protein 3

Curated causal relations that act on it:
DMC1 (Meiotic recombination protein DMC1 homolog) up-regulates the activity of SYCP3 by binding; target in Synaptonemal_complex.
  Evidence (PMID 10525529; Mus musculus, spermatocyte): The eukaryotic RecA homologues RAD51 and DMC1 function in homology recognition and formation of joint-molecule recombination intermediates during yeast meiosis. We also show that mouse RAD51 and DMC1 establish protein-protein interactions with each other and with the chromosome core component COR1(SCP3) in a two-hybrid system and in vitro binding analyses. These results suggest that the formation of a multiprotein recombination complex associated with the meiotic chromosome cores is essential for the development and fulfillment of the meiotic recombination process.

RAD51 (DNA repair protein RAD51 homolog 1) up-regulates the activity of SYCP3 by binding; target in Synaptonemal_complex.
  Evidence (PMID 10525529; Mus musculus): The eukaryotic RecA homologues RAD51 and DMC1 function in homology recognition and formation of joint-molecule recombination intermediates during yeast meiosis. We also show that mouse RAD51 and DMC1 establish protein-protein interactions with each other and with the chromosome core component COR1(SCP3) in a two-hybrid system and in vitro binding analyses. These results suggest that the formation of a multiprotein recombination complex associated with the meiotic chromosome cores is essential for the development and fulfillment of the meiotic recombination process.